Pathway figure: Antiviral Effects of 2-Deoxy-D-glucose (2-DG), a Dual D-Glucose and D-Mannose Mimetic, against SARS-CoV-2 and Other Highly Pathogenic Viruses
Paper: The Antiviral Effects of 2-Deoxy-D-glucose (2-DG), a Dual D-Glucose and D-Mannose Mimetic, against SARS-CoV-2 and Other Highly Pathogenic Viruses. Beata Pająk, et al. Molecules. 2022 Sep;27(18):5928. PMC9503362, F1

Caption: 2-Deoxy-D-glucose (2-DG) and its biological effects. (A). Structures of D-Glucose, D-Mannose and 2-DG; (B). The effects of 2-DG on the glycolysis pathway and substitution for mannose in N-glycan synthesis; (C). Truncation of N-glycosylation by 2-DG.
